Type: chemical
Organism: Homo sapiens

Targets:
1. [this chemical] down-regulates the activity of CHRM1 by chemical inhibition. PMID 8100134
2. [this chemical] down-regulates the activity of CHRM2 by chemical inhibition. PMID 8100134
3. [this chemical] down-regulates the activity of CHRM3 by chemical inhibition. PMID 8100134
4. [this chemical] down-regulates the activity of CHRM4 by chemical inhibition. PMID 8100134
5. [this chemical] down-regulates the activity of CHRM5 by chemical inhibition. PMID 8100134

Regulator: amitriptyline
Identifier: CHEBI:2666